MNXR202845: reaction in the MetaNetX namespace

Reaction: CTP (MNXM1103718) + 2-amino-4-phosphonobutanoate (MNXM34850) = diphosphate (MNXM11) + CMP-5'-(3-amino-3-carboxypropyl)phosphonate (MNXM1410349)
Mass and charge balanced.
Compounds:
- CTP (MNXM1103718; chebi:37563), C9H12N3O14P3, charge -4, SMILES NC1=NC(=O)N([C@@H]2O[C@H](COP(=O)([O-])OP(=O)([O-])OP(=O)([O-])[O-])[C@@H](O)[C@H]2O)C=C1
- 2-amino-4-phosphonobutanoate (MNXM34850; chebi:229205), C4H9NO5P, charge -1, SMILES [NH3+]C(CCP(=O)([O-])O)C(=O)[O-]
- diphosphate (MNXM11; chebi:33019), HO7P2, charge -3, SMILES [H]OP(=O)([O-])OP(=O)([O-])[O-]
- CMP-5'-(3-amino-3-carboxypropyl)phosphonate (MNXM1410349; chebi:229214), C13H20N4O12P2, charge -2, SMILES NC1=NC(=O)N([C@@H]2O[C@H](COP(=O)([O-])OP(=O)([O-])CCC([NH3+])C(=O)[O-])[C@@H](O)[C@H]2O)C=C1

The same reaction in each source database:
- Rhea 78483: 2-amino-4-phosphonobutanoate + CTP = CMP-5'-(3-amino-3-carboxypropyl)phosphonate + diphosphate
